GCFC2 (chromosome 2 open reading frame 3)
Signalling relations curated in SPIKE. Organism: Homo sapiens.

Upstream: MYC activates (+) GCFC2 by transcription regulation. MYC putative target genes [Zeller 2006, PMID 17093053]
Interacts with: CRK [PMID 17474147]; SLK [PMID 17474147]; ATXN1 (IP) [PMID 16713569]; TLN1 (IP) [PMID 16713569]; FYN [PMID 17474147]; AHSA1 [PMID 17474147]